# DDOST, dolichyl-diphosphooligosaccharide--protein glycosyltransferase subunit (non-catalytic) (Homo sapiens)

Lipid-related gene in the LIPID MAPS Proteome Database (LMP003541). Gene ID 1650. UniProt P39656.

Synonyms: AGER1; CDG1R; OKSWcl45; OST; OST48; WBP1
Alternate names: dolichyl-diphosphooligosaccharide--protein glycosyltransferase 48 kDa subunit; oligosaccharyltransferase subunit 48; advanced glycation endproduct receptor 1; oligosaccharyltransferase 48 kDa subunit; oligosaccharyl transferase 48 kDa subunit; dolichyl-diphosphooligosaccharide-protein glycotransferase
Map Location: 1p36.1
EC Number: 2.4.99.18
Summary: This gene encodes a component of the oligosaccharyltransferase complex which catalyzes the transfer of high-mannose oligosaccharides to asparagine residues on nascent polypeptides in the lumen of the rough endoplasmic reticulum. The protein complex co-purifies with ribosomes. The product of this gene is also implicated in the processing of advanced glycation endproducts (AGEs), which form from non-enzymatic reactions between sugars and proteins or lipids and are associated with aging and hyperglycemia. [provided by RefSeq, Jul 2008]
Catalytic Activity: Dolichyl diphosphooligosaccharide + [protein]- L-asparagine = dolichyl diphosphate + a glycoprotein with the oligosaccharide chain attached by N-beta-D-glycosyl linkage to a protein L-asparagine.
Disease: Congenital disorder of glycosylation 1R (CDG1R) [MIM
Function: Essential subunit of the N-oligosaccharyl transferase (OST) complex which catalyzes the transfer of a high mannose oligosaccharide from a lipid-linked oligosaccharide donor to an asparagine residue within an Asn-X-Ser/Thr consensus motif in nascent polypeptide chains.
Pathway: Protein modification; protein glycosylation.
Similarity: Belongs to the DDOST 48 kDa subunit family.
Subcellular Location: Endoplasmic reticulum membrane; Single-pass type I membrane protein.
Subunit: Component of the oligosaccharyltransferase (OST) complex. OST seems to exist in different forms which contain at least RPN1, RPN2, OST48, DAD1, OSTC, KRTCAP2 and either STT3A or STT3B. OST can form stable complexes with the Sec61 complex or with both the Sec61 and TRAP complexes even after release from the ribosome (By similarity). Also identified as part of a complex which includes CANX, DERL1, DERL2, DDOST/OST48, RPN1, RPN2, SELK, VIMP, STT3A AND VCP. This contains known members of the OST complex and may be a form of this complex.
KEGG pathways: N-Glycan biosynthesis; Protein processing in endoplasmic reticulum
GO function: dolichyl-diphosphooligosaccharide-protein glycotransferase activity (IEA)
GO process: cellular protein metabolic process (TAS); gene expression (TAS); innate immune response (TAS); post-translational protein modification (TAS); protein glycosylation (ISS); protein N-linked glycosylation (IDA); protein N-linked glycosylation via asparagine (IC); response to cytokine (IDA); SRP-dependent cotranslational protein targeting to membrane (TAS); T cell activation (IDA); translation (TAS)
GO component: endoplasmic reticulum (IDA); endoplasmic reticulum membrane (TAS); integral component of membrane (IEA); intracellular membrane-bounded organelle (IDA); membrane (IDA); oligosaccharyltransferase complex (ISS); protein complex (IDA)
Domains: Dolichyl-diphosphooligosaccharide--protein glycosyltransferase subunit WBP1